Ortholog: enolase 1/2/3
KEGG ortholog K01689
Symbol: ENO1_2_3, eno
EC: 4.2.1.11

[Reactions catalysed]
* 2-Phospho-D-glycerate <=> Phosphoenolpyruvate + H2O (R00658)

[Pathways]
* Glycolysis / Gluconeogenesis (map00010)
* Methane metabolism (map00680)
* Metabolic pathways (map01100)
* Biosynthesis of secondary metabolites (map01110)
* Microbial metabolism in diverse environments (map01120)
* Carbon metabolism (map01200)
* Biosynthesis of amino acids (map01230)
* RNA degradation (map03018)
* HIF-1 signaling pathway (map04066)
* Cytoskeleton in muscle cells (map04820)

[Modules]
* Glycolysis (Embden-Meyerhof pathway), glucose => pyruvate (M00001)
* Glycolysis, core module involving three-carbon compounds (M00002)
* Gluconeogenesis, oxaloacetate => fructose-6P (M00003)
* Formaldehyde assimilation, serine pathway (M00346)

[Diseases]
* Glycogen storage disease (H00069)
* Muscle glycogen storage disease (H01762)
* Glycogen storage disease type XIII (H01953)

[Functional classification]
* KEGG Orthology (KO) > Brite Hierarchies > Protein families: genetic information processing > Messenger RNA biogenesis
* KEGG Orthology (KO) > Brite Hierarchies > Protein families: signaling and cellular processes > Exosome
* Enzymes > 4. Lyases > 4.2  Carbon-oxygen lyases > 4.2.1  Hydro-lyases > 4.2.1.11  phosphopyruvate hydratase
* Messenger RNA biogenesis > Prokaryotic type > Bacterial mRNA degradation factors > RNA degradosome components > Other RNA degradosome components
* Exosome > Exosomal proteins > Proteins found in most exosomes

[Genes in model organisms]
* Homo sapiens (human): ENO1, ENO2, ENO3
* Mus musculus (house mouse): Eno1, Eno2, Eno3, Eno1b
* Drosophila melanogaster (fruit fly): Eno
* Caenorhabditis elegans (nematode): enol-1
* Saccharomyces cerevisiae (budding yeast): ENO1, ENO2, ERR3, ERR1, ERR2
* Arabidopsis thaliana (thale cress): ENO1, ENOC, LOS2
* Escherichia coli K-12 MG1655: eno
* Bacillus subtilis subsp. subtilis 168: eno
* Rattus norvegicus (rat): Eno1, Eno2, Eno3, Eno1l3, Eno4
* Danio rerio (zebrafish): eno1a, eno3, eno1b, eno2
* Schizosaccharomyces pombe (fission yeast): eno101, eno102
* Oryza sativa japonica (Japanese rice): 4332253, 4332356, 4340042, 4346906, AD709
* Mycobacterium tuberculosis H37Rv: eno
* Pseudomonas aeruginosa PAO1: eno
* Synechocystis sp. PCC 6803: eno

[Cross-references]
* COG: COG0148
* GO: 0004634

[References]
* Marcaida MJ et al. The RNA degradosome: life in the fast lane of adaptive molecular evolution. Trends Biochem Sci 31:359-65 (2006) doi:10.1016/j.tibs.2006.05.005
* Feo S et al. ENO1 gene product binds to the c-myc promoter and acts as a transcriptional repressor: relationship with Myc promoter-binding protein 1 (MBP-1). FEBS Lett 473:47-52 (2000) doi:10.1016/S0014-5793(00)01494-0
